3-(4-dimethylamino-naphthalen-1-ylmethylene)-1,3-dihydro-indol-2-one
Sus scrofa, Comparative Toxicogenomics Database, MeSH C441602

Interactions in context:
- 3-(4-dimethylamino-naphthalen-1-ylmethylene)-1,3-dihydro-indol-2-one inhibits the reaction [VEGFC protein results in increased phosphorylation of KDR protein] (PMID 11683876)
